Phosphonate and phosphinate metabolism in Crypthecodinium cohnii
Subsystem of Berzins2022 - Crypthecodinium cohnii medium scale model (BioModels MODEL2112300001), a genome-scale metabolic model of Crypthecodinium cohnii. It holds 1 reaction.

- H2O + alpha-D-Ribose 1,2-cyclic phosphate 5-phosphate <-> D-Ribose 1,5-bisphosphate in the cytoplasm. 5-phospho-alpha-D-ribose 1,2-cyclic phosphate 2-phosphohydrolase (alpha-D-ribose 1,5-bisphosphate-forming) (EC 3.1.4.55), no gene assigned. Included by getKEGGModelForOrganism (using HMMs)